1-palmitoyl-2-(5-oxovaleroyl)phosphatidylcholine
Mus musculus, Comparative Toxicogenomics Database, MeSH C119546

1-palmitoyl-2-(5-oxovaleroyl)phosphatidylcholine results in increased phosphorylation of protein:
- Eif2a, Eif2ak3 (PMID 19041636)
